3''-O-acetyl-ADP-ribose (cpd33348) in ModelSEED biochemistry

formula C17H23N5O15P2, charge -2, mass 599.341; SMILES CC(=O)O[C@@H]1[C@@H](COP(=O)([O-])OP(=O)([O-])OC[C@H]2O[C@@H](n3cnc4c(N)ncnc43)[C@H](O)[C@@H]2O)OC(O)[C@@H]1O; InChIKey HNHCIVXQBMBKPQ-YDKGJHSESA-L

Synonyms: 3''-O-acetyl-ADP-D-ribose; 3OAADPr

MetaCyc CPD-14763; ChEBI 142723

Formed in:
- O-Acetyl-ADP-ribose <=> 3''-O-acetyl-ADP-ribose (rxn45551)
Consumed in:
- H2O + 3''-O-acetyl-ADP-ribose => Acetate + H+ + ADPribose (rxn41104, EC 3.1.1.y)